Relations of Homo sapiens MRPS28 in Comparative Toxicogenomics Database, through Pathway Commons
Pathway Commons computed the links between genes from records about chemicals. Many just mean that two genes share a chemical or a treatment in the cited papers.

MRPS28 has its expression controlled by FGF2 [PMID 37664457]; INS [PMID 28628672].
MRPS28 has its state changed by AQP7 [PMID 11972053, 32406909]; AQP9 [PMID 11972053, 19341753, 32406909]; AS3MT [PMID 28537708, 32406909]; CTSL [PMID 23968587, 32406909]; GSTO1 [PMID 16930657, 32406909]; PNP [PMID 12928150, 19248796, 32406909]; SLCO1B1 [PMID 16479312, 32406909].
MRPS28 is affected by 3-isobutyl-1-methyl-7H-xanthine [PMID 28628672]; 5-aza-2'-deoxycytidine [PMID 19194470]; Lactic Acid [PMID 30851411]; aristolochic acid A [PMID 33212167]; arsenite(3-) [PMID 32406909]; atrazine [PMID 22378314]; benzo[a]pyrene [PMID 33278487]; bisphenol A [PMID 34186270]; bisphenol F [PMID 28628672]; cannabidiol [PMID 27714895]; dexamethasone [PMID 28628672]; ethyl methanesulfonate [PMID 23649840]; indometacin [PMID 28628672]; paracetamol [PMID 25704631, 33387578]; progesterone [PMID 18037150, 23012394]; ribonucleotide; sarin [PMID 19522546]; sodium arsenite [PMID 28595984, 29361514, 34032870]; sunitinib [PMID 31533062]; thapsigargin [PMID 22378314]; tunicamycin [PMID 22378314]; valproic acid [PMID 25979313].
MRPS28 is in a complex with G3BP1.